A KEGG ortholog group

[Functional classification]
KEGG Orthology (KO) > Not Included in Pathway or Brite > Unclassified: metabolism > Secondary metabolism

The ortholog described above: leporin biosynthesis cytochrome P450 monooxygenase
KEGG ortholog K21476
Symbol: LEPD

[References]
Cary JW et al. An Aspergillus flavus secondary metabolic gene cluster containing a hybrid PKS-NRPS is necessary for synthesis of the 2-pyridones, leporins. Fungal Genet Biol 81:88-97 (2015) PMID:26051490
